CDS2, CDP-diacylglycerol synthase (phosphatidate cytidylyltransferase) 2 (Homo sapiens)

Lipid-related gene in the LIPID MAPS Proteome Database (LMP002114). Gene ID 8760. UniProt O95674.

Synonyms: -
Alternate names: phosphatidate cytidylyltransferase 2; CDS 2; CDP-DG synthase 2; CDP-DAG synthase 2; CDP-DG synthetase 2; CDP-diglyceride synthase 2; CDP-diglyceride synthetase 2; CDP-diacylglycerol synthase 2; CDP-diglyceride diphosphorylase 2; CDP-diglyceride pyrophosphorylase 2; CTP:phosphatidate cytidylyltransferase 2
Map Location: 20p13
EC Number: 2.7.7.41
Summary: Breakdown products of phosphoinositides are ubiquitous second messengers that function downstream of many G protein-coupled receptors and tyrosine kinases regulating cell growth, calcium metabolism, and protein kinase C activity. This gene encodes an enzyme which regulates the amount of phosphatidylinositol available for signaling by catalyzing the conversion of phosphatidic acid to CDP-diacylglycerol. This enzyme is an integral membrane protein localized to two subcellular domains, the matrix side of the inner mitochondrial membrane where it is thought to be involved in the synthesis of phosphatidylglycerol and cardiolipin and the cytoplasmic side of the endoplasmic reticulum where it functions in phosphatidylinositol biosynthesis. Two genes encoding this enzyme have been identified in humans, one mapping to human chromosome 4q21 and a second to 20p13. [provided by RefSeq, Jul 2008]
Catalytic Activity: CTP + phosphatidate = diphosphate + CDP- diacylglycerol.
Function: Provides CDP-diacylglycerol, an important precursor for the synthesis of phosphatidylinositol, phosphatidylglycerol, and cardiolipin.
Pathway: Phospholipid metabolism; CDP-diacylglycerol biosynthesis; CDP-diacylglycerol from sn-glycerol 3-phosphate: step 3/3.
Similarity: Belongs to the CDS family.
Subcellular Location: Mitochondrion inner membrane ; Multi-pass membrane protein ; Matrix side .
Tissue Specificity: Widely expressed. Expressed in heart, brain and retina, and to a lesser extent in placenta, lung, liver, skeletal muscle, kidney and pancreas.
KEGG pathways: Glycerophospholipid metabolism
BioCyc pathways: CDP-diacylglycerol biosynthesis I
Reactome pathways: Glycerophospholipid biosynthesis; Synthesis of PG
GO function: phosphatidate cytidylyltransferase activity (NAS)
GO process: CDP-diacylglycerol biosynthetic process (IEA); glycerophospholipid biosynthetic process (TAS); phosphatidylglycerol biosynthetic process (TAS); phospholipid metabolic process (TAS); small molecule metabolic process (TAS)
GO component: endoplasmic reticulum (IEA); integral component of membrane (IEA); membrane (IDA); mitochondrial inner membrane (TAS)
Domains: Phosphatidate cytidylyltransferase; Phosphatidate cytidylyltransferase, eukaryota